Organism: Syntrophotalea carbinolica (strain DSM 2380 / NBRC 103641 / GraBd1) (Pelobacter carbinolicus)

Sub-pathway: L-isoleucine from 2-oxobutanoate
Step 3 of 4: Dihydroxy-acid dehydratase, gene ilvD (Pcar_1911), UniProt Q3A3A5, EC 4.2.1.9
  (2R)-2,3-dihydroxy-3-methylbutanoate => 3-methyl-2-oxobutanoate + H2O [RHEA:24809]
  (2R,3R)-2,3-dihydroxy-3-methylpentanoate => (S)-3-methyl-2-oxopentanoate + H2O [RHEA:27694]
  Cofactors: [2Fe-2S] cluster, Mg(2+)
  Evidence for the pathway: by sequence model

Pathway: L-isoleucine biosynthesis (amino-acid biosynthesis) in Syntrophotalea carbinolica (strain DSM 2380 / NBRC 103641 / GraBd1) (Pelobacter carbinolicus).
